Left side:
- a 1,3-diacyl-2-(9Z,12Z-octadecadienoyl)-glycerol [1,3-diacyl-2-linoleoylglycerol]: CHEBI:228232; formula C23H36O6R2, charge 0; SMILES [1*]C(=O)OCC(COC([2*])=O)OC(=O)CCCCCCC/C=C\C/C=C\CCCCC
- an N-(omega-hydroxy-ultra-long chain fatty acyl)-sphingoid base [ω-hydroxy-ultra-long chain fatty acylceramide]: CHEBI:144784; formula C5H10NO4R2, charge 0; SMILES [1*][C@@H](O)[C@H](CO)NC(=O)[2*]CO
Right side:
- an N-[omega-(9Z,12Z-octadecadienoyloxy)-O-ultra-long chain fatty acyl]-sphingoid base [ω-linoleoyloxy-O-ultra-long chain acylceramide]: CHEBI:144785; formula C23H40NO5R2, charge 0; SMILES [1*][C@@H](O)[C@H](CO)NC(=O)[2*]COC(=O)CCCCCCC/C=C\C/C=C\CCCCC
- a 1,3-diacylglycerol [1,3-diglyceride]: CHEBI:47777; formula C5H6O5R2, charge 0; SMILES [1*]C(=O)OCC(O)COC([2*])=O
Reaction SMILES (left to right): [1*]C(=O)OCC(COC([2*])=O)OC(=O)CCCCCCC/C=C\C/C=C\CCCCC.[1*][C@@H](O)[C@H](CO)NC(=O)[2*]CO>>[1*][C@@H](O)[C@H](CO)NC(=O)[2*]COC(=O)CCCCCCC/C=C\C/C=C\CCCCC.[1*]C(=O)OCC(O)COC([2*])=O
Status: preliminary, chemically balanced.

These participants make up RHEA:78119: a 1,3-diacyl-2-(9Z,12Z-octadecadienoyl)-glycerol + an N-(omega-hydroxy-ultra-long chain fatty acyl)-sphingoid base = an N-[omega-(9Z,12Z-octadecadienoyloxy)-O-ultra-long chain fatty acyl]-sphingoid base + a 1,3-diacylglycerol
Gene Ontology function: GO:0106341 omega-hydroxyceramide transacylase activity
Specific form of: an N-(omega-hydroxy-ultra-long chain fatty acyl)-sphingoid base + a (9Z,12Z)-octadecadienoyl-containing triacyl-sn-glycerol = an N-[omega-(9Z,12Z-octadecadienoyloxy)-O-ultra-long chain fatty acyl]-sphingoid base + a diacylglycerol (RHEA:61528)
